A biochemical reaction

[Equation]
Naphthalene + NADPH + Oxygen + H+ <=> (1S,2R)-Naphthalene 1,2-oxide + NADP+ + H2O

[Compounds]
H2O (C00001, H2O)
NADPH (C00005, C21H30N7O17P3)
NADP+ (C00006, C21H29N7O17P3)
Oxygen (C00007, O2)
H+ (C00080, H)
Naphthalene (C00829, C10H8)
(1S,2R)-Naphthalene 1,2-oxide (C14787, C10H8O)

[Substrate-product pairs]
NADPH / NADP+ (RC00001)
Naphthalene / (1S,2R)-Naphthalene 1,2-oxide (RC01445)

[Pathways]
Metabolism of xenobiotics by cytochrome P450 (map00980)

This reaction is naphthalene,NADPH:oxygen oxidoreductase (RH-hydroxylating or -epoxidizing).
KEGG reaction R07001

[Enzymes]
unspecific monooxygenase (EC 1.14.14.1)
(EC 1.14.14.-)

[Orthologs]
cytochrome P450 family 1 subfamily A1 (CYP1A1, K07408): human CYP1A1
cytochrome P450 family 1 subfamily A2 (CYP1A2, K07409): human CYP1A2
cytochrome P450 family 2 subfamily B (CYP2B, K07412): human CYP2B6
cytochrome P450 family 2 subfamily E1 (CYP2E1, K07415): human CYP2E1
cytochrome P450 family 2 subfamily F (CYP2F, K07416): human CYP2F1
cytochrome P450 family 2 subfamily S1 (CYP2S1, K07420): human CYP2S1
cytochrome P450 family 2 subfamily A6 (CYP2A6, K17683): human CYP2A6, CYP2A7
cytochrome P450 family 3 subfamily A4 (CYP3A4, K17689): human CYP3A4

[Comment]
CYP1A1/2, CYP2B, CYP2E1, CYP2F, CYP2S1, CYP3A4, CYP2A6
